4-(5-benzo(1,3)dioxol-5-yl-4-pyridin-2-yl-1H-imidazol-2-yl)benzamide (part 55 of 119)
Homo sapiens, Comparative Toxicogenomics Database, MeSH C459179

- [NOG protein co-treated with Valproic Acid co-treated with dorsomorphin co-treated with 4-(5-benzo(1,3)dioxol-5-yl-4-pyridin-2-yl-1H-imidazol-2-yl)benzamide] results in decreased expression of JADE1 mRNA (PMID 27188386)
- [NOG protein co-treated with entinostat co-treated with dorsomorphin co-treated with 4-(5-benzo(1,3)dioxol-5-yl-4-pyridin-2-yl-1H-imidazol-2-yl)benzamide] results in increased expression of JADE2 mRNA (PMID 27188386)
- [NOG protein co-treated with Panobinostat co-treated with dorsomorphin co-treated with 4-(5-benzo(1,3)dioxol-5-yl-4-pyridin-2-yl-1H-imidazol-2-yl)benzamide] results in increased expression of JADE2 mRNA (PMID 27188386)
- [NOG protein co-treated with Phenylmercuric Acetate co-treated with dorsomorphin co-treated with 4-(5-benzo(1,3)dioxol-5-yl-4-pyridin-2-yl-1H-imidazol-2-yl)benzamide] results in increased expression of JADE2 mRNA (PMID 27188386)
- [NOG protein co-treated with trichostatin A co-treated with dorsomorphin co-treated with 4-(5-benzo(1,3)dioxol-5-yl-4-pyridin-2-yl-1H-imidazol-2-yl)benzamide] results in decreased expression of JAG1 mRNA (PMID 27188386)
- [NOG protein co-treated with Valproic Acid co-treated with dorsomorphin co-treated with 4-(5-benzo(1,3)dioxol-5-yl-4-pyridin-2-yl-1H-imidazol-2-yl)benzamide] results in decreased expression of JAG1 mRNA (PMID 27188386)
- [NOG protein co-treated with Phenylmercuric Acetate co-treated with dorsomorphin co-treated with 4-(5-benzo(1,3)dioxol-5-yl-4-pyridin-2-yl-1H-imidazol-2-yl)benzamide] results in increased expression of JAK1 mRNA (PMID 27188386)
- [NOG protein co-treated with Valproic Acid co-treated with dorsomorphin co-treated with 4-(5-benzo(1,3)dioxol-5-yl-4-pyridin-2-yl-1H-imidazol-2-yl)benzamide] results in increased expression of JAK1 mRNA (PMID 27188386)
- [NOG protein co-treated with Phenylmercuric Acetate co-treated with dorsomorphin co-treated with 4-(5-benzo(1,3)dioxol-5-yl-4-pyridin-2-yl-1H-imidazol-2-yl)benzamide] results in decreased expression of JAK3 mRNA (PMID 27188386)
- [NOG protein co-treated with Valproic Acid co-treated with dorsomorphin co-treated with 4-(5-benzo(1,3)dioxol-5-yl-4-pyridin-2-yl-1H-imidazol-2-yl)benzamide] results in decreased expression of JAK3 mRNA (PMID 27188386)
- [NOG protein co-treated with entinostat co-treated with dorsomorphin co-treated with 4-(5-benzo(1,3)dioxol-5-yl-4-pyridin-2-yl-1H-imidazol-2-yl)benzamide] results in decreased expression of JAKMIP2 mRNA (PMID 27188386)
- [NOG protein co-treated with Phenylmercuric Acetate co-treated with dorsomorphin co-treated with 4-(5-benzo(1,3)dioxol-5-yl-4-pyridin-2-yl-1H-imidazol-2-yl)benzamide] results in increased expression of JAKMIP2 mRNA (PMID 27188386)
- [NOG protein co-treated with entinostat co-treated with dorsomorphin co-treated with 4-(5-benzo(1,3)dioxol-5-yl-4-pyridin-2-yl-1H-imidazol-2-yl)benzamide] results in increased expression of JAKMIP2-AS1 mRNA (PMID 27188386)
- [NOG protein co-treated with Phenylmercuric Acetate co-treated with dorsomorphin co-treated with 4-(5-benzo(1,3)dioxol-5-yl-4-pyridin-2-yl-1H-imidazol-2-yl)benzamide] results in decreased expression of JAKMIP2-AS1 mRNA (PMID 27188386)
- [NOG protein co-treated with Valproic Acid co-treated with dorsomorphin co-treated with 4-(5-benzo(1,3)dioxol-5-yl-4-pyridin-2-yl-1H-imidazol-2-yl)benzamide] results in decreased expression of JAKMIP2-AS1 mRNA (PMID 27188386)
- [NOG protein co-treated with mercuric bromide co-treated with dorsomorphin co-treated with 4-(5-benzo(1,3)dioxol-5-yl-4-pyridin-2-yl-1H-imidazol-2-yl)benzamide] results in decreased expression of JAM2 mRNA (PMID 27188386)
- [NOG protein co-treated with Phenylmercuric Acetate co-treated with dorsomorphin co-treated with 4-(5-benzo(1,3)dioxol-5-yl-4-pyridin-2-yl-1H-imidazol-2-yl)benzamide] results in decreased expression of JAM2 mRNA (PMID 27188386)
- [NOG protein co-treated with entinostat co-treated with dorsomorphin co-treated with 4-(5-benzo(1,3)dioxol-5-yl-4-pyridin-2-yl-1H-imidazol-2-yl)benzamide] results in increased expression of JARID2 mRNA (PMID 27188386)
- [NOG protein co-treated with belinostat co-treated with dorsomorphin co-treated with 4-(5-benzo(1,3)dioxol-5-yl-4-pyridin-2-yl-1H-imidazol-2-yl)benzamide] results in increased expression of JAZF1 mRNA (PMID 27188386)
- [NOG protein co-treated with entinostat co-treated with dorsomorphin co-treated with 4-(5-benzo(1,3)dioxol-5-yl-4-pyridin-2-yl-1H-imidazol-2-yl)benzamide] results in increased expression of JAZF1 mRNA (PMID 27188386)
- [NOG protein co-treated with mercuric bromide co-treated with dorsomorphin co-treated with 4-(5-benzo(1,3)dioxol-5-yl-4-pyridin-2-yl-1H-imidazol-2-yl)benzamide] results in decreased expression of JAZF1 mRNA (PMID 27188386)
- [NOG protein co-treated with Panobinostat co-treated with dorsomorphin co-treated with 4-(5-benzo(1,3)dioxol-5-yl-4-pyridin-2-yl-1H-imidazol-2-yl)benzamide] results in increased expression of JAZF1 mRNA (PMID 27188386)
- [NOG protein co-treated with p-Chloromercuribenzoic Acid co-treated with dorsomorphin co-treated with 4-(5-benzo(1,3)dioxol-5-yl-4-pyridin-2-yl-1H-imidazol-2-yl)benzamide] results in decreased expression of JAZF1 mRNA (PMID 27188386)
- [NOG protein co-treated with Valproic Acid co-treated with dorsomorphin co-treated with 4-(5-benzo(1,3)dioxol-5-yl-4-pyridin-2-yl-1H-imidazol-2-yl)benzamide] results in increased expression of JAZF1 mRNA (PMID 27188386)
- [NOG protein co-treated with Vorinostat co-treated with dorsomorphin co-treated with 4-(5-benzo(1,3)dioxol-5-yl-4-pyridin-2-yl-1H-imidazol-2-yl)benzamide] results in increased expression of JAZF1 mRNA (PMID 27188386)
- [NOG protein co-treated with entinostat co-treated with dorsomorphin co-treated with 4-(5-benzo(1,3)dioxol-5-yl-4-pyridin-2-yl-1H-imidazol-2-yl)benzamide] results in increased expression of JCAD mRNA (PMID 27188386)
- [NOG protein co-treated with Panobinostat co-treated with dorsomorphin co-treated with 4-(5-benzo(1,3)dioxol-5-yl-4-pyridin-2-yl-1H-imidazol-2-yl)benzamide] results in increased expression of JCAD mRNA (PMID 27188386)
- [NOG protein co-treated with trichostatin A co-treated with dorsomorphin co-treated with 4-(5-benzo(1,3)dioxol-5-yl-4-pyridin-2-yl-1H-imidazol-2-yl)benzamide] results in increased expression of JCAD mRNA (PMID 27188386)
- [NOG protein co-treated with Valproic Acid co-treated with dorsomorphin co-treated with 4-(5-benzo(1,3)dioxol-5-yl-4-pyridin-2-yl-1H-imidazol-2-yl)benzamide] results in increased expression of JCAD mRNA (PMID 27188386)
- [NOG protein co-treated with Vorinostat co-treated with dorsomorphin co-treated with 4-(5-benzo(1,3)dioxol-5-yl-4-pyridin-2-yl-1H-imidazol-2-yl)benzamide] results in increased expression of JCAD mRNA (PMID 27188386)
- [NOG protein co-treated with entinostat co-treated with dorsomorphin co-treated with 4-(5-benzo(1,3)dioxol-5-yl-4-pyridin-2-yl-1H-imidazol-2-yl)benzamide] results in increased expression of JDP2 mRNA (PMID 27188386)
- [NOG protein co-treated with Panobinostat co-treated with dorsomorphin co-treated with 4-(5-benzo(1,3)dioxol-5-yl-4-pyridin-2-yl-1H-imidazol-2-yl)benzamide] results in increased expression of JDP2 mRNA (PMID 27188386)
- [NOG protein co-treated with p-Chloromercuribenzoic Acid co-treated with dorsomorphin co-treated with 4-(5-benzo(1,3)dioxol-5-yl-4-pyridin-2-yl-1H-imidazol-2-yl)benzamide] results in increased expression of JDP2 mRNA (PMID 27188386)
- [NOG protein co-treated with Valproic Acid co-treated with dorsomorphin co-treated with 4-(5-benzo(1,3)dioxol-5-yl-4-pyridin-2-yl-1H-imidazol-2-yl)benzamide] results in increased expression of JDP2 mRNA (PMID 27188386)
- [NOG protein co-treated with trichostatin A co-treated with dorsomorphin co-treated with 4-(5-benzo(1,3)dioxol-5-yl-4-pyridin-2-yl-1H-imidazol-2-yl)benzamide] results in decreased expression of JKAMP mRNA (PMID 27188386)
- [NOG protein co-treated with Phenylmercuric Acetate co-treated with dorsomorphin co-treated with 4-(5-benzo(1,3)dioxol-5-yl-4-pyridin-2-yl-1H-imidazol-2-yl)benzamide] results in increased expression of JMJD1C mRNA (PMID 27188386)
- [NOG protein co-treated with Phenylmercuric Acetate co-treated with dorsomorphin co-treated with 4-(5-benzo(1,3)dioxol-5-yl-4-pyridin-2-yl-1H-imidazol-2-yl)benzamide] results in increased expression of JMJD1C-AS1 mRNA (PMID 27188386)
- [NOG protein co-treated with Valproic Acid co-treated with dorsomorphin co-treated with 4-(5-benzo(1,3)dioxol-5-yl-4-pyridin-2-yl-1H-imidazol-2-yl)benzamide] results in increased expression of JPH1 mRNA (PMID 27188386)
- [NOG protein co-treated with Vorinostat co-treated with dorsomorphin co-treated with 4-(5-benzo(1,3)dioxol-5-yl-4-pyridin-2-yl-1H-imidazol-2-yl)benzamide] results in increased expression of JPH1 mRNA (PMID 27188386)
- [NOG protein co-treated with Phenylmercuric Acetate co-treated with dorsomorphin co-treated with 4-(5-benzo(1,3)dioxol-5-yl-4-pyridin-2-yl-1H-imidazol-2-yl)benzamide] results in increased expression of JPH2 mRNA (PMID 27188386)
- [NOG protein co-treated with Valproic Acid co-treated with dorsomorphin co-treated with 4-(5-benzo(1,3)dioxol-5-yl-4-pyridin-2-yl-1H-imidazol-2-yl)benzamide] results in increased expression of JPH2 mRNA (PMID 27188386)
- [NOG protein co-treated with Phenylmercuric Acetate co-treated with dorsomorphin co-treated with 4-(5-benzo(1,3)dioxol-5-yl-4-pyridin-2-yl-1H-imidazol-2-yl)benzamide] results in decreased expression of JPH3 mRNA (PMID 27188386)
- [NOG protein co-treated with mercuric bromide co-treated with dorsomorphin co-treated with 4-(5-benzo(1,3)dioxol-5-yl-4-pyridin-2-yl-1H-imidazol-2-yl)benzamide] results in decreased expression of JPH4 mRNA (PMID 27188386)
- [NOG protein co-treated with p-Chloromercuribenzoic Acid co-treated with dorsomorphin co-treated with 4-(5-benzo(1,3)dioxol-5-yl-4-pyridin-2-yl-1H-imidazol-2-yl)benzamide] results in decreased expression of JPH4 mRNA (PMID 27188386)
- [NOG protein co-treated with Phenylmercuric Acetate co-treated with dorsomorphin co-treated with 4-(5-benzo(1,3)dioxol-5-yl-4-pyridin-2-yl-1H-imidazol-2-yl)benzamide] results in decreased expression of JPH4 mRNA (PMID 27188386)
- [NOG protein co-treated with Valproic Acid co-treated with dorsomorphin co-treated with 4-(5-benzo(1,3)dioxol-5-yl-4-pyridin-2-yl-1H-imidazol-2-yl)benzamide] results in increased expression of JPH4 mRNA (PMID 27188386)
- [NOG protein co-treated with Valproic Acid co-treated with dorsomorphin co-treated with 4-(5-benzo(1,3)dioxol-5-yl-4-pyridin-2-yl-1H-imidazol-2-yl)benzamide] results in increased expression of JPT1 mRNA (PMID 27188386)
- [NOG protein co-treated with trichostatin A co-treated with dorsomorphin co-treated with 4-(5-benzo(1,3)dioxol-5-yl-4-pyridin-2-yl-1H-imidazol-2-yl)benzamide] results in decreased expression of JPT2 mRNA (PMID 27188386)
- [NOG protein co-treated with Valproic Acid co-treated with dorsomorphin co-treated with 4-(5-benzo(1,3)dioxol-5-yl-4-pyridin-2-yl-1H-imidazol-2-yl)benzamide] results in decreased expression of JPT2 mRNA (PMID 27188386)
- [NOG protein co-treated with mercuric bromide co-treated with dorsomorphin co-treated with 4-(5-benzo(1,3)dioxol-5-yl-4-pyridin-2-yl-1H-imidazol-2-yl)benzamide] results in increased expression of JUN mRNA (PMID 27188386)
- [NOG protein co-treated with p-Chloromercuribenzoic Acid co-treated with dorsomorphin co-treated with 4-(5-benzo(1,3)dioxol-5-yl-4-pyridin-2-yl-1H-imidazol-2-yl)benzamide] results in increased expression of JUN mRNA (PMID 27188386)
- [NOG protein co-treated with Phenylmercuric Acetate co-treated with dorsomorphin co-treated with 4-(5-benzo(1,3)dioxol-5-yl-4-pyridin-2-yl-1H-imidazol-2-yl)benzamide] results in increased expression of JUN mRNA (PMID 27188386)
- [NOG protein co-treated with Valproic Acid co-treated with dorsomorphin co-treated with 4-(5-benzo(1,3)dioxol-5-yl-4-pyridin-2-yl-1H-imidazol-2-yl)benzamide] results in increased expression of JUN mRNA (PMID 27188386)
- [NOG protein co-treated with p-Chloromercuribenzoic Acid co-treated with dorsomorphin co-treated with 4-(5-benzo(1,3)dioxol-5-yl-4-pyridin-2-yl-1H-imidazol-2-yl)benzamide] results in increased expression of JUNB mRNA (PMID 27188386)
- [NOG protein co-treated with entinostat co-treated with dorsomorphin co-treated with 4-(5-benzo(1,3)dioxol-5-yl-4-pyridin-2-yl-1H-imidazol-2-yl)benzamide] results in increased expression of KANK3 mRNA (PMID 27188386)
- [NOG protein co-treated with Panobinostat co-treated with dorsomorphin co-treated with 4-(5-benzo(1,3)dioxol-5-yl-4-pyridin-2-yl-1H-imidazol-2-yl)benzamide] results in increased expression of KANK4 mRNA (PMID 27188386)
- [NOG protein co-treated with Phenylmercuric Acetate co-treated with dorsomorphin co-treated with 4-(5-benzo(1,3)dioxol-5-yl-4-pyridin-2-yl-1H-imidazol-2-yl)benzamide] results in increased expression of KANK4 mRNA (PMID 27188386)
- [NOG protein co-treated with trichostatin A co-treated with dorsomorphin co-treated with 4-(5-benzo(1,3)dioxol-5-yl-4-pyridin-2-yl-1H-imidazol-2-yl)benzamide] results in increased expression of KANK4 mRNA (PMID 27188386)
- [NOG protein co-treated with Valproic Acid co-treated with dorsomorphin co-treated with 4-(5-benzo(1,3)dioxol-5-yl-4-pyridin-2-yl-1H-imidazol-2-yl)benzamide] results in increased expression of KANK4 mRNA (PMID 27188386)
- [NOG protein co-treated with Vorinostat co-treated with dorsomorphin co-treated with 4-(5-benzo(1,3)dioxol-5-yl-4-pyridin-2-yl-1H-imidazol-2-yl)benzamide] results in increased expression of KANK4 mRNA (PMID 27188386)
- [NOG protein co-treated with entinostat co-treated with dorsomorphin co-treated with 4-(5-benzo(1,3)dioxol-5-yl-4-pyridin-2-yl-1H-imidazol-2-yl)benzamide] results in decreased expression of KANSL1-AS1 mRNA (PMID 27188386)
- [NOG protein co-treated with Valproic Acid co-treated with dorsomorphin co-treated with 4-(5-benzo(1,3)dioxol-5-yl-4-pyridin-2-yl-1H-imidazol-2-yl)benzamide] results in decreased expression of KANSL1-AS1 mRNA (PMID 27188386)
- [NOG protein co-treated with p-Chloromercuribenzoic Acid co-treated with dorsomorphin co-treated with 4-(5-benzo(1,3)dioxol-5-yl-4-pyridin-2-yl-1H-imidazol-2-yl)benzamide] results in decreased expression of KAT14 mRNA (PMID 27188386)
- [NOG protein co-treated with Valproic Acid co-treated with dorsomorphin co-treated with 4-(5-benzo(1,3)dioxol-5-yl-4-pyridin-2-yl-1H-imidazol-2-yl)benzamide] results in decreased expression of KAT14 mRNA (PMID 27188386)
- [NOG protein co-treated with entinostat co-treated with dorsomorphin co-treated with 4-(5-benzo(1,3)dioxol-5-yl-4-pyridin-2-yl-1H-imidazol-2-yl)benzamide] results in decreased expression of KAT2B mRNA (PMID 27188386)
- [NOG protein co-treated with Panobinostat co-treated with dorsomorphin co-treated with 4-(5-benzo(1,3)dioxol-5-yl-4-pyridin-2-yl-1H-imidazol-2-yl)benzamide] results in decreased expression of KAT2B mRNA (PMID 27188386)
- [NOG protein co-treated with Phenylmercuric Acetate co-treated with dorsomorphin co-treated with 4-(5-benzo(1,3)dioxol-5-yl-4-pyridin-2-yl-1H-imidazol-2-yl)benzamide] results in decreased expression of KAT2B mRNA (PMID 27188386)
- [NOG protein co-treated with trichostatin A co-treated with dorsomorphin co-treated with 4-(5-benzo(1,3)dioxol-5-yl-4-pyridin-2-yl-1H-imidazol-2-yl)benzamide] results in decreased expression of KAT2B mRNA (PMID 27188386)
- [NOG protein co-treated with Valproic Acid co-treated with dorsomorphin co-treated with 4-(5-benzo(1,3)dioxol-5-yl-4-pyridin-2-yl-1H-imidazol-2-yl)benzamide] results in decreased expression of KAT2B mRNA (PMID 27188386)
- [NOG protein co-treated with mercuric bromide co-treated with dorsomorphin co-treated with 4-(5-benzo(1,3)dioxol-5-yl-4-pyridin-2-yl-1H-imidazol-2-yl)benzamide] results in decreased expression of KAT6A mRNA (PMID 27188386)
- [NOG protein co-treated with Panobinostat co-treated with dorsomorphin co-treated with 4-(5-benzo(1,3)dioxol-5-yl-4-pyridin-2-yl-1H-imidazol-2-yl)benzamide] results in decreased expression of KAT6A mRNA (PMID 27188386)
- [NOG protein co-treated with p-Chloromercuribenzoic Acid co-treated with dorsomorphin co-treated with 4-(5-benzo(1,3)dioxol-5-yl-4-pyridin-2-yl-1H-imidazol-2-yl)benzamide] results in decreased expression of KAT6A mRNA (PMID 27188386)
- [NOG protein co-treated with Phenylmercuric Acetate co-treated with dorsomorphin co-treated with 4-(5-benzo(1,3)dioxol-5-yl-4-pyridin-2-yl-1H-imidazol-2-yl)benzamide] results in decreased expression of KAT6A mRNA (PMID 27188386)
- [NOG protein co-treated with trichostatin A co-treated with dorsomorphin co-treated with 4-(5-benzo(1,3)dioxol-5-yl-4-pyridin-2-yl-1H-imidazol-2-yl)benzamide] results in decreased expression of KAT6B mRNA (PMID 27188386)
- [NOG protein co-treated with Valproic Acid co-treated with dorsomorphin co-treated with 4-(5-benzo(1,3)dioxol-5-yl-4-pyridin-2-yl-1H-imidazol-2-yl)benzamide] results in decreased expression of KAT6B mRNA (PMID 27188386)
- [NOG protein co-treated with entinostat co-treated with dorsomorphin co-treated with 4-(5-benzo(1,3)dioxol-5-yl-4-pyridin-2-yl-1H-imidazol-2-yl)benzamide] results in decreased expression of KAT7 mRNA (PMID 27188386)
- [NOG protein co-treated with Panobinostat co-treated with dorsomorphin co-treated with 4-(5-benzo(1,3)dioxol-5-yl-4-pyridin-2-yl-1H-imidazol-2-yl)benzamide] results in decreased expression of KAT7 mRNA (PMID 27188386)
- [NOG protein co-treated with Phenylmercuric Acetate co-treated with dorsomorphin co-treated with 4-(5-benzo(1,3)dioxol-5-yl-4-pyridin-2-yl-1H-imidazol-2-yl)benzamide] results in decreased expression of KAT7 mRNA (PMID 27188386)
- [NOG protein co-treated with trichostatin A co-treated with dorsomorphin co-treated with 4-(5-benzo(1,3)dioxol-5-yl-4-pyridin-2-yl-1H-imidazol-2-yl)benzamide] results in decreased expression of KAT7 mRNA (PMID 27188386)
- [NOG protein co-treated with Valproic Acid co-treated with dorsomorphin co-treated with 4-(5-benzo(1,3)dioxol-5-yl-4-pyridin-2-yl-1H-imidazol-2-yl)benzamide] results in decreased expression of KAT7 mRNA (PMID 27188386)
- [NOG protein co-treated with Phenylmercuric Acetate co-treated with dorsomorphin co-treated with 4-(5-benzo(1,3)dioxol-5-yl-4-pyridin-2-yl-1H-imidazol-2-yl)benzamide] results in decreased expression of KATNAL2 mRNA (PMID 27188386)
- [NOG protein co-treated with mercuric bromide co-treated with dorsomorphin co-treated with 4-(5-benzo(1,3)dioxol-5-yl-4-pyridin-2-yl-1H-imidazol-2-yl)benzamide] results in increased expression of KATNBL1 mRNA (PMID 27188386)
- [NOG protein co-treated with p-Chloromercuribenzoic Acid co-treated with dorsomorphin co-treated with 4-(5-benzo(1,3)dioxol-5-yl-4-pyridin-2-yl-1H-imidazol-2-yl)benzamide] results in increased expression of KATNBL1 mRNA (PMID 27188386)
- [NOG protein co-treated with Phenylmercuric Acetate co-treated with dorsomorphin co-treated with 4-(5-benzo(1,3)dioxol-5-yl-4-pyridin-2-yl-1H-imidazol-2-yl)benzamide] results in increased expression of KATNBL1 mRNA (PMID 27188386)
- [NOG protein co-treated with Panobinostat co-treated with dorsomorphin co-treated with 4-(5-benzo(1,3)dioxol-5-yl-4-pyridin-2-yl-1H-imidazol-2-yl)benzamide] results in decreased expression of KBTBD11 mRNA (PMID 27188386)
- [NOG protein co-treated with Phenylmercuric Acetate co-treated with dorsomorphin co-treated with 4-(5-benzo(1,3)dioxol-5-yl-4-pyridin-2-yl-1H-imidazol-2-yl)benzamide] results in decreased expression of KBTBD11 mRNA (PMID 27188386)
- [NOG protein co-treated with trichostatin A co-treated with dorsomorphin co-treated with 4-(5-benzo(1,3)dioxol-5-yl-4-pyridin-2-yl-1H-imidazol-2-yl)benzamide] results in decreased expression of KBTBD11 mRNA (PMID 27188386)
- [NOG protein co-treated with Valproic Acid co-treated with dorsomorphin co-treated with 4-(5-benzo(1,3)dioxol-5-yl-4-pyridin-2-yl-1H-imidazol-2-yl)benzamide] results in decreased expression of KBTBD11 mRNA (PMID 27188386)
- [NOG protein co-treated with trichostatin A co-treated with dorsomorphin co-treated with 4-(5-benzo(1,3)dioxol-5-yl-4-pyridin-2-yl-1H-imidazol-2-yl)benzamide] results in decreased expression of KBTBD2 mRNA (PMID 27188386)
- [NOG protein co-treated with Valproic Acid co-treated with dorsomorphin co-treated with 4-(5-benzo(1,3)dioxol-5-yl-4-pyridin-2-yl-1H-imidazol-2-yl)benzamide] results in decreased expression of KBTBD2 mRNA (PMID 27188386)
- [NOG protein co-treated with Valproic Acid co-treated with dorsomorphin co-treated with 4-(5-benzo(1,3)dioxol-5-yl-4-pyridin-2-yl-1H-imidazol-2-yl)benzamide] results in decreased expression of KBTBD4 mRNA (PMID 27188386)
- [NOG protein co-treated with entinostat co-treated with dorsomorphin co-treated with 4-(5-benzo(1,3)dioxol-5-yl-4-pyridin-2-yl-1H-imidazol-2-yl)benzamide] results in increased expression of KBTBD8 mRNA (PMID 27188386)
- [NOG protein co-treated with Valproic Acid co-treated with dorsomorphin co-treated with 4-(5-benzo(1,3)dioxol-5-yl-4-pyridin-2-yl-1H-imidazol-2-yl)benzamide] results in increased expression of KBTBD8 mRNA (PMID 27188386)
- [NOG protein co-treated with Mercuric Chloride co-treated with dorsomorphin co-treated with 4-(5-benzo(1,3)dioxol-5-yl-4-pyridin-2-yl-1H-imidazol-2-yl)benzamide] results in decreased expression of KCMF1 mRNA (PMID 27188386)
- [NOG protein co-treated with trichostatin A co-treated with dorsomorphin co-treated with 4-(5-benzo(1,3)dioxol-5-yl-4-pyridin-2-yl-1H-imidazol-2-yl)benzamide] results in decreased expression of KCMF1 mRNA (PMID 27188386)
- [NOG protein co-treated with entinostat co-treated with dorsomorphin co-treated with 4-(5-benzo(1,3)dioxol-5-yl-4-pyridin-2-yl-1H-imidazol-2-yl)benzamide] results in decreased expression of KCNA1 mRNA (PMID 27188386)
- [NOG protein co-treated with Valproic Acid co-treated with dorsomorphin co-treated with 4-(5-benzo(1,3)dioxol-5-yl-4-pyridin-2-yl-1H-imidazol-2-yl)benzamide] results in decreased expression of KCNA1 mRNA (PMID 27188386)
- [NOG protein co-treated with trichostatin A co-treated with dorsomorphin co-treated with 4-(5-benzo(1,3)dioxol-5-yl-4-pyridin-2-yl-1H-imidazol-2-yl)benzamide] results in increased expression of KCNA2 mRNA (PMID 27188386)
- [NOG protein co-treated with Valproic Acid co-treated with dorsomorphin co-treated with 4-(5-benzo(1,3)dioxol-5-yl-4-pyridin-2-yl-1H-imidazol-2-yl)benzamide] results in increased expression of KCNA2 mRNA (PMID 27188386)
- [NOG protein co-treated with Phenylmercuric Acetate co-treated with dorsomorphin co-treated with 4-(5-benzo(1,3)dioxol-5-yl-4-pyridin-2-yl-1H-imidazol-2-yl)benzamide] results in decreased expression of KCNA5 mRNA (PMID 27188386)
- [NOG protein co-treated with entinostat co-treated with dorsomorphin co-treated with 4-(5-benzo(1,3)dioxol-5-yl-4-pyridin-2-yl-1H-imidazol-2-yl)benzamide] results in decreased expression of KCNAB1 mRNA (PMID 27188386)
- [NOG protein co-treated with Phenylmercuric Acetate co-treated with dorsomorphin co-treated with 4-(5-benzo(1,3)dioxol-5-yl-4-pyridin-2-yl-1H-imidazol-2-yl)benzamide] results in decreased expression of KCNB1 mRNA (PMID 27188386)
- [NOG protein co-treated with Valproic Acid co-treated with dorsomorphin co-treated with 4-(5-benzo(1,3)dioxol-5-yl-4-pyridin-2-yl-1H-imidazol-2-yl)benzamide] results in decreased expression of KCNB1 mRNA (PMID 27188386)
- [NOG protein co-treated with Panobinostat co-treated with dorsomorphin co-treated with 4-(5-benzo(1,3)dioxol-5-yl-4-pyridin-2-yl-1H-imidazol-2-yl)benzamide] results in decreased expression of KCNC1 mRNA (PMID 27188386)
- [NOG protein co-treated with Phenylmercuric Acetate co-treated with dorsomorphin co-treated with 4-(5-benzo(1,3)dioxol-5-yl-4-pyridin-2-yl-1H-imidazol-2-yl)benzamide] results in decreased expression of KCNC1 mRNA (PMID 27188386)
- [NOG protein co-treated with Valproic Acid co-treated with dorsomorphin co-treated with 4-(5-benzo(1,3)dioxol-5-yl-4-pyridin-2-yl-1H-imidazol-2-yl)benzamide] results in decreased expression of KCNC3 mRNA (PMID 27188386)
- [NOG protein co-treated with entinostat co-treated with dorsomorphin co-treated with 4-(5-benzo(1,3)dioxol-5-yl-4-pyridin-2-yl-1H-imidazol-2-yl)benzamide] results in decreased expression of KCND2 mRNA (PMID 27188386)
- [NOG protein co-treated with Panobinostat co-treated with dorsomorphin co-treated with 4-(5-benzo(1,3)dioxol-5-yl-4-pyridin-2-yl-1H-imidazol-2-yl)benzamide] results in decreased expression of KCND2 mRNA (PMID 27188386)
- [NOG protein co-treated with Phenylmercuric Acetate co-treated with dorsomorphin co-treated with 4-(5-benzo(1,3)dioxol-5-yl-4-pyridin-2-yl-1H-imidazol-2-yl)benzamide] results in decreased expression of KCND2 mRNA (PMID 27188386)
- [NOG protein co-treated with trichostatin A co-treated with dorsomorphin co-treated with 4-(5-benzo(1,3)dioxol-5-yl-4-pyridin-2-yl-1H-imidazol-2-yl)benzamide] results in decreased expression of KCND2 mRNA (PMID 27188386)
- [NOG protein co-treated with Valproic Acid co-treated with dorsomorphin co-treated with 4-(5-benzo(1,3)dioxol-5-yl-4-pyridin-2-yl-1H-imidazol-2-yl)benzamide] results in decreased expression of KCND2 mRNA (PMID 27188386)
- [NOG protein co-treated with Valproic Acid co-treated with dorsomorphin co-treated with 4-(5-benzo(1,3)dioxol-5-yl-4-pyridin-2-yl-1H-imidazol-2-yl)benzamide] results in increased expression of KCNE1 mRNA (PMID 27188386)
- [NOG protein co-treated with entinostat co-treated with dorsomorphin co-treated with 4-(5-benzo(1,3)dioxol-5-yl-4-pyridin-2-yl-1H-imidazol-2-yl)benzamide] results in increased expression of KCNE3 mRNA (PMID 27188386)
- [NOG protein co-treated with Phenylmercuric Acetate co-treated with dorsomorphin co-treated with 4-(5-benzo(1,3)dioxol-5-yl-4-pyridin-2-yl-1H-imidazol-2-yl)benzamide] results in increased expression of KCNE3 mRNA (PMID 27188386)
- [NOG protein co-treated with Panobinostat co-treated with dorsomorphin co-treated with 4-(5-benzo(1,3)dioxol-5-yl-4-pyridin-2-yl-1H-imidazol-2-yl)benzamide] results in increased expression of KCNG1 mRNA (PMID 27188386)
- [NOG protein co-treated with trichostatin A co-treated with dorsomorphin co-treated with 4-(5-benzo(1,3)dioxol-5-yl-4-pyridin-2-yl-1H-imidazol-2-yl)benzamide] results in increased expression of KCNG1 mRNA (PMID 27188386)
- [NOG protein co-treated with Valproic Acid co-treated with dorsomorphin co-treated with 4-(5-benzo(1,3)dioxol-5-yl-4-pyridin-2-yl-1H-imidazol-2-yl)benzamide] results in increased expression of KCNG1 mRNA (PMID 27188386)
- [NOG protein co-treated with Phenylmercuric Acetate co-treated with dorsomorphin co-treated with 4-(5-benzo(1,3)dioxol-5-yl-4-pyridin-2-yl-1H-imidazol-2-yl)benzamide] results in decreased expression of KCNG3 mRNA (PMID 27188386)
- [NOG protein co-treated with trichostatin A co-treated with dorsomorphin co-treated with 4-(5-benzo(1,3)dioxol-5-yl-4-pyridin-2-yl-1H-imidazol-2-yl)benzamide] results in decreased expression of KCNG3 mRNA (PMID 27188386)
- [NOG protein co-treated with Valproic Acid co-treated with dorsomorphin co-treated with 4-(5-benzo(1,3)dioxol-5-yl-4-pyridin-2-yl-1H-imidazol-2-yl)benzamide] results in decreased expression of KCNG3 mRNA (PMID 27188386)
- [NOG protein co-treated with Panobinostat co-treated with dorsomorphin co-treated with 4-(5-benzo(1,3)dioxol-5-yl-4-pyridin-2-yl-1H-imidazol-2-yl)benzamide] results in decreased expression of KCNH5 mRNA (PMID 27188386)
- [NOG protein co-treated with Phenylmercuric Acetate co-treated with dorsomorphin co-treated with 4-(5-benzo(1,3)dioxol-5-yl-4-pyridin-2-yl-1H-imidazol-2-yl)benzamide] results in decreased expression of KCNH5 mRNA (PMID 27188386)
- [NOG protein co-treated with Valproic Acid co-treated with dorsomorphin co-treated with 4-(5-benzo(1,3)dioxol-5-yl-4-pyridin-2-yl-1H-imidazol-2-yl)benzamide] results in decreased expression of KCNH5 mRNA (PMID 27188386)
- [NOG protein co-treated with Phenylmercuric Acetate co-treated with dorsomorphin co-treated with 4-(5-benzo(1,3)dioxol-5-yl-4-pyridin-2-yl-1H-imidazol-2-yl)benzamide] results in increased expression of KCNH7 mRNA (PMID 27188386)
- [NOG protein co-treated with Valproic Acid co-treated with dorsomorphin co-treated with 4-(5-benzo(1,3)dioxol-5-yl-4-pyridin-2-yl-1H-imidazol-2-yl)benzamide] results in increased expression of KCNH7 mRNA (PMID 27188386)
- [NOG protein co-treated with Phenylmercuric Acetate co-treated with dorsomorphin co-treated with 4-(5-benzo(1,3)dioxol-5-yl-4-pyridin-2-yl-1H-imidazol-2-yl)benzamide] results in increased expression of KCNIP4 mRNA (PMID 27188386)
- [NOG protein co-treated with entinostat co-treated with dorsomorphin co-treated with 4-(5-benzo(1,3)dioxol-5-yl-4-pyridin-2-yl-1H-imidazol-2-yl)benzamide] results in increased expression of KCNJ12 mRNA (PMID 27188386)
- [NOG protein co-treated with mercuric bromide co-treated with dorsomorphin co-treated with 4-(5-benzo(1,3)dioxol-5-yl-4-pyridin-2-yl-1H-imidazol-2-yl)benzamide] results in decreased expression of KCNJ12 mRNA (PMID 27188386)
- [NOG protein co-treated with Phenylmercuric Acetate co-treated with dorsomorphin co-treated with 4-(5-benzo(1,3)dioxol-5-yl-4-pyridin-2-yl-1H-imidazol-2-yl)benzamide] results in decreased expression of KCNJ12 mRNA (PMID 27188386)
- [NOG protein co-treated with belinostat co-treated with dorsomorphin co-treated with 4-(5-benzo(1,3)dioxol-5-yl-4-pyridin-2-yl-1H-imidazol-2-yl)benzamide] results in decreased expression of KCNJ13 mRNA (PMID 27188386)
- [NOG protein co-treated with entinostat co-treated with dorsomorphin co-treated with 4-(5-benzo(1,3)dioxol-5-yl-4-pyridin-2-yl-1H-imidazol-2-yl)benzamide] results in decreased expression of KCNJ13 mRNA (PMID 27188386)
- [NOG protein co-treated with Panobinostat co-treated with dorsomorphin co-treated with 4-(5-benzo(1,3)dioxol-5-yl-4-pyridin-2-yl-1H-imidazol-2-yl)benzamide] results in decreased expression of KCNJ13 mRNA (PMID 27188386)
- [NOG protein co-treated with Phenylmercuric Acetate co-treated with dorsomorphin co-treated with 4-(5-benzo(1,3)dioxol-5-yl-4-pyridin-2-yl-1H-imidazol-2-yl)benzamide] results in decreased expression of KCNJ13 mRNA (PMID 27188386)
